2-amino-3-methyl-9H-pyrido(2,3-b)indole
Homo sapiens, Comparative Toxicogenomics Database, MeSH C017821

2-amino-3-methyl-9H-pyrido(2,3-b)indole results in increased expression of mRNA:
- CYP1A1, CYP1A2 (PMID 27644595)

2-amino-3-methyl-9H-pyrido(2,3-b)indole results in decreased activity of protein:
- DDC (PMID 2243617)
- SLC22A2 (PMID 30189235)

2-amino-3-methyl-9H-pyrido(2,3-b)indole results in increased expression of protein:
- AHR (PMID 27644595)

2-amino-3-methyl-9H-pyrido(2,3-b)indole results in increased expression of protein modified form:
- H2AX (PMID 28160022)

Interactions in context:
- CYP1A2 protein results in increased activity of and results in increased hydroxylation of 2-amino-3-methyl-9H-pyrido(2,3-b)indole (PMID 14729582)
- CYP1A2 protein results in increased metabolism of and results in increased susceptibility to 2-amino-3-methyl-9H-pyrido(2,3-b)indole (PMID 28160022)
- NAT2 protein results in increased activity of 2-amino-3-methyl-9H-pyrido(2,3-b)indole (PMID 14729582)
- NAT2 protein results in increased metabolism of and results in increased susceptibility to 2-amino-3-methyl-9H-pyrido(2,3-b)indole (PMID 28160022)
- 2-amino-3-methyl-9H-pyrido(2,3-b)indole inhibits the reaction [SLC22A2 protein results in increased import of 4-(4-(dimethylamino)styryl)-1-methylpyridinium iodide] (PMID 30189235)
- SULT1A1 protein results in increased activity of and results in increased sulfation of 2-amino-3-methyl-9H-pyrido(2,3-b)indole (PMID 14729582)
- SULT1A1 protein results in increased metabolism of and results in increased susceptibility to 2-amino-3-methyl-9H-pyrido(2,3-b)indole (PMID 28160022)
- SULT1A2 protein results in increased activity of 2-amino-3-methyl-9H-pyrido(2,3-b)indole (PMID 14729582)
- SULT1B1 protein results in increased activity of 2-amino-3-methyl-9H-pyrido(2,3-b)indole (PMID 14729582)
- SULT1C2 protein results in increased activity of 2-amino-3-methyl-9H-pyrido(2,3-b)indole (PMID 14729582)
